Reaction class: C1c-C8y:*-*:C5a+C5a+N1a-C8y+C8y+N1a; C5a-C8y:*-*:C1c+C8y+O5a-C8y+C8y+O1a; C5a-C8y:S2a+*-*+O7x:C1c+O5a-C8y+O6a; O1a-O7x:*-C8y:C8y-C8y
KEGG reaction class RC02685 (atom-type changes at the reaction centre, the different atoms and the matched atoms)

## Substrate-product pairs
* 2-Hydroxy-beta-keto-L-tyrosyl-[pcp] / 3-Amino-4,7-dihydroxycoumarin

## Reactions
* 2-Hydroxy-beta-keto-L-tyrosyl-[pcp] <=> 3-Amino-4,7-dihydroxycoumarin (R06765)
